Target: ATG5
Organism: Homo sapiens
Identifier: Q9H1Y0
Protein name: Autophagy protein 5

Regulation collected from pathway and interaction resources:
ATG12 (Ubiquitin-like protein ATG12) activates ATG5 [HINT, HPRD, InnateDB, IntAct, KEGG, Lit-BM-17, SPIKE, Wang; PMID 12207896, 17353931, 20562859, 23202584, 24191030, 33961781, 35271311, 11825910, 12482611, 12890687, 22342342, 11265251, 17145710, 9759731, 9852036]
ATG10 (Ubiquitin-like-conjugating enzyme ATG10) activates ATG5 [AlzPathway, HINT, HPRD, HuRI, InnateDB, SPIKE; PMID 15197469, 12482611, 16963840, 10508157]
PAK1 (Serine/threonine-protein kinase PAK 1) activates ATG5 [PhosphoSite, REACH, SIGNOR, SPIKE, Sparser; PMID 32186433, 33796531, 36528756, 17145710]
ATF4 (Cyclic AMP-dependent transcription factor ATF-4) acts on ATG5 [ARN; PMID 20038797]
ATG7 (Ubiquitin-like modifier-activating enzyme ATG7) activates ATG5 [SPIKE; PMID 11265251]
CAPN1 (Calpain-1 catalytic subunit) activates (majority of sources) or inhibits ATG5 [InnateDB, SPIKE; PMID 16998475]
CAPN2 (Calpain-2 catalytic subunit) activates (majority of sources) or inhibits ATG5 [InnateDB, SPIKE; PMID 16998475]
DDIT3 (DNA damage-inducible transcript 3 protein) acts on ATG5 [ARN; PMID 20038797]
DDIT3 (DDIT3 upstream open reading frame protein) acts on ATG5 [ARN; PMID 20038797]
FADD (FAS-associated death domain protein) activates ATG5 [InnateDB, SPIKE; PMID 15778222]
TP63 (Tumor protein 63) acts on ATG5 [ARN; PMID 22356768]
TP73 (Tumor protein p73) acts on ATG5 [ARN; PMID 19001857]
TUFM (Elongation factor Tu, mitochondrial) inhibits ATG5 [SIGNOR; PMID 33113344]
USP13 (Ubiquitin carboxyl-terminal hydrolase 13) activates ATG5 [SIGNOR; PMID 36528756]
WDFY3 (WD repeat and FYVE domain-containing protein 3) activates ATG5 [InnateDB, IntAct, Lit-BM-17, SIGNOR; PMID 20417604]
Signalling regulators without a cited paper, each activates ATG5: C2, C4B+2, NOD2 [KEGG]
AR (Androgen receptor) regulates transcription of ATG5 [HTRIdb; PMID 20610535]
ATF4 (Cyclic AMP-dependent transcription factor ATF-4) induces transcription of ATG5 [TRRUST, DoRothEA confidence D; PMID 20038797]
DDIT3 (DNA damage-inducible transcript 3 protein) induces transcription of ATG5 [TRRUST, DoRothEA confidence D; PMID 20038797]
DDIT3 (DDIT3 upstream open reading frame protein) induces transcription of ATG5 [TRRUST, DoRothEA confidence D; PMID 20038797]
E2F1 (Transcription factor E2F1) induces transcription of ATG5 [TRRUST, DoRothEA confidence D; PMID 18408756]
FOXP3 (Forkhead box protein P3) regulates transcription of ATG5 [HTRIdb; PMID 20554955]
hsa-miR-181a-5p targets the mRNA of ATG5 [miRDeathDB, miRTarBase, ncRDeathDB; PMID 22356768, 23322078, 26589846, 35029026, 22902544]
hsa-miR-30a-5p targets the mRNA of ATG5 [miRDeathDB, miRTarBase, ncRDeathDB; PMID 22395361, 34203465, 34253689, 22617440, 22902544]
hsa-miR-181a-2-3p targets the mRNA of ATG5 [miRDeathDB, ncRDeathDB; PMID 22356768, 22902544, 23322078]
hsa-miR-213;hsa-miR-181a* targets the mRNA of ATG5 [miRDeathDB, ncRDeathDB; PMID 22356768, 22902544, 23322078]
hsa-miR-30a-3p targets the mRNA of ATG5 [miRDeathDB, ncRDeathDB; PMID 22395361, 22617440, 22902544]
hsa-miR-30e-5p;hsa-miR-30e targets the mRNA of ATG5 [miRTarBase; PMID 27372603, 32688283]
hsa-miR-374a-3p targets the mRNA of ATG5 [miRDeathDB, ncRDeathDB; PMID 22356768, 22902544]
hsa-miR-374a-5p targets the mRNA of ATG5 [miRDeathDB, ncRDeathDB; PMID 22356768, 22902544]
hsa-let-7a targets the mRNA of ATG5 [ncRDeathDB; PMID 23143396]
hsa-let-7a-2* targets the mRNA of ATG5 [ncRDeathDB; PMID 23143396]
hsa-let-7a-3p targets the mRNA of ATG5 [ncRDeathDB; PMID 23143396]
hsa-miR-130a targets the mRNA of ATG5 [ncRDeathDB; PMID 24148619]
hsa-miR-130a-5p targets the mRNA of ATG5 [ncRDeathDB; PMID 24148619]
hsa-miR-16 targets the mRNA of ATG5 [ncRDeathDB; PMID 23143396]
hsa-miR-16-1* targets the mRNA of ATG5 [ncRDeathDB; PMID 23143396]
hsa-miR-16-2-3p targets the mRNA of ATG5 [ncRDeathDB; PMID 23143396]
hsa-miR-20;hsa-miR-20a targets the mRNA of ATG5 [ncRDeathDB; PMID 25485521]
hsa-miR-20a-3p targets the mRNA of ATG5 [ncRDeathDB; PMID 25485521]
hsa-miR-216a-3p targets the mRNA of ATG5 [ncRDeathDB; PMID 24481443]
hsa-miR-216a-5p targets the mRNA of ATG5 [ncRDeathDB; PMID 24481443]
hsa-miR-224* targets the mRNA of ATG5 [miRTarBase; PMID 26536662]
hsa-miR-299-5p targets the mRNA of ATG5 [miRTarBase; PMID 27080144]
hsa-miR-30c targets the mRNA of ATG5 [ncRDeathDB; PMID 24148619]
hsa-miR-30c-1* targets the mRNA of ATG5 [ncRDeathDB; PMID 24148619]
hsa-miR-30c-2* targets the mRNA of ATG5 [ncRDeathDB; PMID 24148619]
hsa-miR-30d-3p targets the mRNA of ATG5 [ncRDeathDB; PMID 23274497]
hsa-miR-30d-5p targets the mRNA of ATG5 [miRTarBase, ncRDeathDB; PMID 23274497]
hsa-miR-519a-3p targets the mRNA of ATG5 [ncRDeathDB; PMID 22356768]
hsa-miR-519a-5p targets the mRNA of ATG5 [ncRDeathDB; PMID 22356768]
hsa-miR-630 targets the mRNA of ATG5 [ncRDeathDB; PMID 22356768]
hsa-miR-9 targets the mRNA of ATG5 [miRTarBase; PMID 25487826]
Phosphorylation at Thr101 by PAK1 [PhosphoSite, REACH, SIGNOR, Sparser; PMID 32186433, 33796531, 36528756]
Binding partners, no direction known: ATG16L2 [HINT, InnateDB; PMID 20562859, 22082872, 31636955, 33961781, 21575909]; ATG3 [HINT, InnateDB; PMID 20562859, 24186333, 33961781, 35271311, 12207896]; ATG5 [HINT, HPRD; PMID 20562859, 24191030, 25484072, 26812546, 28994404, 11825910]; CCDC12 [HINT, HuRI, IntAct; PMID 20562859, 33961781, 32296183]; FOXO1 [KEGG]; IFIH1 [DIP, InnateDB; PMID 17709747]; MAP1LC3C [SPIKE; PMID 20562859]; MAVS [DIP, InnateDB, IntAct, Wang; PMID 17709747]; OPTN [HINT, SPIKE; PMID 27879200, 29133525, 17353931]; RB1CC1 [IntAct, Lit-BM-17; PMID 23262492, 23392225]; RIGI [DIP, InnateDB, Wang; PMID 17709747]; TECPR1 [HINT, HuRI, InnateDB, IntAct, Lit-BM-17; PMID 20562859, 21575909, 25484072, 31636955, 33961781, 32296183, 22342342]; TEKT4 [HuRI, IntAct; PMID 31515488, 32296183]; TKT [SPIKE; PMID 20562859]; UCHL1 [HINT, IntAct, SPIKE; PMID 17353931, 32814053, 17145710]

Intercellular roles and location: intracellular